Rcl1: innate immunity interactions
Curated in InnateDB. Organism: Mus musculus.

Complex of 291 interactors (physical association; G3bp1 rna, Mug1 rna, Sepsecs rna, Kif24 rna, Rtn3 rna, Tmem210 rna, Bpifb5 rna, Bcas1 rna, Mamld1 rna, 4933411K16Rik rna, Mfge8 rna, Tead3 rna, Cope rna, P4htm rna, Dnttip1 rna, Rab11fip2 rna, Dnajc10 rna, Src rna, Fbxo28 rna, Fstl4 rna, Mrpl15 rna, Zc3h10 rna, Mob3b rna, Mt4 rna, Bdkrb1 rna, Hmox1 rna, 6030452D12Rik rna, Ubr3 rna, Ikbke rna, Ctnna1 rna, Dcaf7 rna, Kndc1 rna, Camk1g rna, Dcaf5 rna, Hira rna, Ranbp2 rna, Kpnb1 rna, Mink1 rna, BC025446 rna, 1700019G17Rik rna, Ddx17 rna, Taar9 rna, Pgf rna, Mapk8ip2 rna, Rps2 rna, Slc25a4 rna, Chid1 rna, Slc25a1 rna, Pycrl rna, Tmprss3 rna, Gm6460 rna, Draxin rna, Tnxb rna, Fus rna, Rangap1 rna, Stk17b rna, Gtpbp6 rna, Fgfr4 rna, Miox rna, 2310061C15Rik rna, Tnrc6c rna, Nlrc5 rna, Epn1 rna, Dlst rna, Neu1 rna, Asb13 rna, Rere rna, Luc7l2 rna, Srsf1 rna, Ccnc rna, Ebf4 rna, Chd4 rna, Mknk2 rna, Hadh rna, Scarf2 rna, 2310036O22Rik rna, Acsf2 rna, Cxcr4 rna, Ddi2 rna, Mtch2 rna, Zfp692 rna, Ifngr2 rna, March6 rna, Rundc3a rna, Snhg3 rna, Kpna2 rna, Sox15 rna, BC005537 rna, Hdac10 rna, Pcsk7 rna, Npm3 rna, Pfkl rna, Gabarap rna, Serpina10 rna, Ddx51 rna, Sdk2 rna, Csnk1g2 rna, Pi4ka rna, Rnf115 rna, Sumo3 rna, Gnpat rna, Masp2 rna, Tbrg4 rna, Vamp2 rna, Sdf2l1 rna, Alg9 rna, Cth rna, Parvg rna, Tssk5 rna, Sh3rf1 rna, Zranb2 rna, Sec24c rna, Recql5 rna, Psmd6 rna, Parl rna, Rsl24d1 rna, Rnf5 rna, Mdn1 rna, Rab4b rna, Rexo1 rna, Thumpd3 rna, Atp13a2 rna, Pou2af1 rna, Timm23 rna, Chd3 rna, Tmbim6 rna, Ifrd2 rna, Srsf5 rna, Gnas rna, Smg5 rna, Hnrnpab rna, Mal rna, Pex19 rna, Srpr rna, Rnf4 rna, Olfr1163 rna, Traf2 rna, Bap1 rna, Aspa rna, Shisa5 rna, Acaca rna, Ddx50 rna, Olfr684 rna, Rbx1 rna, Coq6 rna, Dtnb rna, Eif4g1 rna, Morc2a rna, Opn5 rna, Anapc2 rna, Lrrc33 rna, Rabggtb rna, Pdia6 rna, Tcf3 rna, Glt8d1 rna, Wdr61 rna, Inhbb rna, Adnp2 rna, Ilf3 rna, Ubp1 rna, Ranbp3 rna, R3hdm1 rna, Mcm7 rna, Xrn2 rna, Hiat1 rna, Mcm4 rna, Pa2g4 rna, P2rx4 rna, Dand5 rna, Slc29a1 rna, Elovl1 rna, Ccna2 rna, Rbm38 rna, Dtymk rna, Appbp2 rna, ORF61 rna, Mef2d rna, Mkrn1 rna, Tkt rna, Ddx49 rna, Dgkz rna, Amy1 rna, Nat10 rna, Ankzf1 rna, Cabin1 rna, Ptp4a2 rna, Lactb2 rna, Pml rna, Imp3 rna, Polr2d rna, Bst2 rna, Emd rna, 2010204K13Rik rna, D4Wsu53e rna, Lrrc71 rna, Rcl1 rna, Arhgap23 rna, Ahcy rna, Bhlhe40 rna, Cyb5r1 rna, Bag3 rna, Ivns1abp rna, Lphn1 rna, Ak2 rna, Spcs3 rna, Tug1 rna, Nedd8 rna, B4galt1 rna, Pitpnm2 rna, 2410001C21Rik rna, Actc1 rna, Rasal1 rna, Rnf123 rna, TDPOZ1 rna, 1300001I01Rik rna, Xrcc6bp1 rna, Rer1 rna, Cyb5b rna, Pcnp rna, Stmn1 rna, Nup62 rna, Gna11 rna, Ncapd2 rna, Dpp7 rna, Vipas39 rna, Arfgap1 rna, Cd72 rna, Mll2 rna, Klhdc2 rna, Mll3 rna, Rmnd1 rna, 2810008D09Rik rna, Wdr77 rna, Slc35c2 rna, Tlk2 rna, Pdcd6 rna, Irf3 rna, Rgl2 rna, Rrnad1 rna, Clk1 rna, BC005624 rna, Zcchc17 rna, Fermt3 rna, Dync1li1 rna, Ing4 rna, Ace rna, Mettl22 rna, Tef rna, Dnaja3 rna, Pafah1b3 rna, Pdcd11 rna, Atp2a1 rna, Sall1 rna, Ctsa rna, Atg4d rna, Rbm6 rna, Slc25a12 rna, Psmb7 rna, Dctn2 rna, Ino80 rna, Chtop rna, Fbxl3 rna, Bmi1 rna, Csnk1d rna, Arl1 rna, Clcn4-2 rna, Tuba3a rna, Oxct1 rna, Trim25 rna, Tbc1d23 rna, Pnp rna, Mbtd1 rna, Trim11 rna, Akt3 rna, Kif1c rna, Prpsap1 rna, Smap2 rna, Larp1 rna, Olfr456 rna, Supt4h1 rna, Spata2 rna, Uhrf1bp1l rna, Sae1 rna). rna immunoprecipitation, B cell, spleen, PMID 23553835